microRNA: mmu-miR-664-3p
Species: Mus musculus
Database: miRTarBase
Content: experimentally tested microRNA to target interactions; genes are those of the organism named

Repressed targets with strong evidence (1):
- Smad4 (SMAD family member 4): Luciferase reporter assay, Western blotting, RNA-seq, qRT-PCR; PMID 33942497

Weak evidence from HITS-CLIP, PMID 21258322 (5):
Wdr59, 4930563E22Rik, Mlph, Aqp3, Emx2

Weak evidence from HITS-CLIP, PMID 23142080 (7):
Otud6b, Scoc, Rhbdl1, Rgs17, Aldh1l2, Zfp62, Mc1r

Weak evidence from HITS-CLIP, PMID 23597149 (1):
- Atl2 (atlastin GTPase 2)

Weak evidence from HITS-CLIP, PMID 25083871 (19):
Prl5a1, Heca, Ado, Hopx, Nr2c1, Ppp1r3d, Slc16a9, Rnmt, Slc12a2, Cdc27, Fam78b, Sycp2, Atp2a2, Ogdh, Rgs4, Gpalpp1, Trim12c, Arid4b, Cyp19a1
